Organism: Schizosaccharomyces pombe 972h-

Components:
S-adenosyl-L-methionine zwitterion (CHEBI:59789)
trm82 (tRNA (guanine-N(7)-)-methyltransferase non-catalytic subunit trm82, UniProt O74863)
trm8 (tRNA (guanine-N(7)-)-methyltransferase, UniProt Q96WV1)

EC: 2.1.1.33
Rhea reactions: RHEA:42708
Evidence: biological system reconstruction evidence based on orthology evidence used in manual assertion (ECO:0005544)
References: PMID 18184583

Complex: trm8-trm82 tRNA (guanine-N(7)-)-methyltransferase
Complex Portal accession: CPX-26427
Also called: Trm8-Trm81 complex; tRNA(m7G46)-methyltransferase

Required for 7-methylguanosine modification (m7G46) of tRNA. The m7G46 modification is required to prevent tRNA levels decay in a rapid tRNA degradation pathway.

Gene Ontology: tRNA methyltransferase complex (GO:0043527); tRNA (guanine-N7-)-methyltransferase activity (GO:0008176); tRNA binding (GO:0000049)